EC 1.4.1.4: glutamate dehydrogenase (NADP+) (BRENDA) (part 3 of 6)

Sakamoto, N.; Kotre, A.M.; Savageau, M.A. Glutamate dehydrogenase from Escherichia coli: purification and properties (1975), J. Bacteriol., 124, 775-783.
Organisms: Escherichia coli
Natural substrates and products: L-glutamate + NADP+ + H2O <=> 2-oxoglutarate + NADPH + NH3
Substrates and products: 2-oxoglutarate + NH4+ + NADPH -> L-glutamate + NADP+
Cofactors: NADP+; NADPH
Inhibitors (-): guanidine hydrochloride (complete loss of activity); L-homoserine (competitive inhibitor with respect to both ammonia and glutamine)
KM: 0.04 mM for NADPH (reductive amination); 0.042 mM for NADP+ (oxidative deamination); 0.64 mM for 2-oxoglutarate (reductive amination); 1.1 mM for NH4+ (reductive amination); 1.3 mM for L-glutamate (oxidative deamination)
Specific activity: 180 µmol/min/mg (oxidative deamination at 25°C)
Subunits: homohexamer (alpha6, 6 * 50000, SDS-PAGE)
Molecular weight: 50000 Da (alpha6, 6 * 50000, SDS-PAGE); 300000 Da (sedimentation equilibrium)
Thermal stability: inactivated by freezing
Stability: inactivated by freezing/thawing
Storage: 4°C, water, 20 mM potassium phosphate or sodium phosphate, pH 7.2, at least 3 months; room temperature, several months stable

BRENDA reference 391687
Organisms: Thermophilic bacillus
Natural substrates and products: L-glutamate + NADP+ + H2O <=> 2-oxoglutarate + NADPH + NH3
Substrates and products: 2-oxoglutarate + NH4+ + NADPH -> L-glutamate + NADP+
Cofactors: NADP+; NADPH
KM: 0.053 mM for NADPH (reductive amination); 0.3 mM for NADP+ (oxidative deamination); 1.1 mM for L-glutamate (oxidative deamination); 1.3 mM for 2-oxoglutarate (reductive amination); 21 mM for NH4+ (reductive amination)
Specific activity: 46.2 µmol/min/mg (reductive amination at 55°C)
pH optimum: 7.2 (reductive amination); 8.4 (oxidative deamination)
pH stability: 4.7 (inactivation); 5.8-9 (highly thermostable)
Thermal stability: 70 °C (after 300 min 60% activity)

Coulton, J.W.; Kapoor, M. Purification and some properties of the glutamate dehydrogenase of Salmonella typhimurium (1973), Can. J. Microbiol., 19, 427-438.
Organisms: Salmonella enterica subsp. enterica serovar Typhimurium
Natural substrates and products: L-glutamate + NADP+ + H2O <=> 2-oxoglutarate + NADPH + NH3
Cofactors: NADP+; NADPH
Inhibitors (-): p-hydroxymercuribenzoic acid (at 10 mM, 90% inhibition after 40 min); sodium dodecylsulfate (at 0.7% w/v after 1 h 5% activity)
Molecular weight: 280000 Da (gel filtration); 291000 Da (sucrose-density-gradient centrifugation)
pH optimum: 8.6 (reductive amination)
Thermal stability: 50 °C (5 min stable); 65 °C (complete inactivation)

Coulton, J.W.; Kapoor, M. Studies on the kinetics and regulation of glutamate dehydrogenase of Salmonella typhimurium (1973), Can. J. Microbiol., 19, 439-450.
Organisms: Salmonella enterica subsp. enterica serovar Typhimurium
Natural substrates and products: L-glutamate + NADP+ + H2O <=> 2-oxoglutarate + NADPH + NH3
Substrates and products: 2-oxoglutarate + NH4+ + NADPH -> L-glutamate + NADP+
Cofactors: NADP+; NADPH
Activators (+): AMP (slight activation up to 1 mM); ATP (at 0.8 M, 68% activation)
KM: 0.013 mM for NADP+ (oxidative deamination); 0.019 mM for NADPH (reductive amination); 0.29 mM for NH4+ (reductive amination); 4 mM for 2-oxoglutarate (reductive amination)
Specific activity: 214 µmol/min/mg (reductive amination at 25°C)

Amin, A.; Joshi, M.; Deshpande, M.V. Morphology-associated expression of NADP-dependent glutamate dehydrogenases during yeast-mycelium transition of a dimorphic fungus Benjaminiella poitrasii (2004), Antonie van Leeuwenhoek, 85, 327-334.
Organisms: Benjaminiella poitrasii
Natural substrates and products: the yeast form specific isoenzyme is induced in presence of glucose, the mycelium-form is not induced. Possible involvement of the enzyme in yeast-mycelium transition
Substrates and products: 2-oxoglutarate + NADPH + NH3 -> L-glutamate + NADP+ + H2O
Cofactors: NADPH
Source tissue: mycelium (two different enzymes in yeast and in mycelium cells); yeast form (two different enzymes in yeast and in mycelium cells)
Post-translational modification: phosphoprotein (phosphorylation increases the activity of the mycelial form of the enzyme. The yeast enzyme remains unaffected. The yeast-form specific native NADP-GDH is in active phosphorylated form. In mycelium the native enzyme is in dephosphorylated inactive form)
pH optimum: 7 (enzyme from mycelium and yeast)
Temperature optimum: 28 °C (enzyme from mycelium); 32 °C (enzyme from yeast)
Thermal stability: 37 °C (60 min, yeast enzyme retains 41% of its activity, mycelial enzyme retains 9% of its activity)
Names used: NADP-dependent glutamate dehydrogenase (2 isoenzymes: a yeast-form isoenzyme and a mycelium-form isoenzyme)

deLuna, A.; Quezada, H.; Gomez-Puyou, A.; Gonzalez, A. Asparaginyl deamidation in two glutamate dehydrogenase isoenzymes from Saccharomyces cerevisiae (2005), Biochem. Biophys. Res. Commun., 328, 1083-1090.
Organisms: Saccharomyces cerevisiae
pH stability: Gdh3-encoded enzyme undergoes in vitro deamination at a particular asparaginyl residue which is absent in homologous isoenzyme, Gdh1p. Deamination of Asn54 is observed in vitro when Gdh3p is incubated at alkaline pH. The specific deamination of Asn54, could account, in part, for the relative lower stability of the GDH3-encoded protein
Stability: Gdh3-encoded enzyme undergoes in vitro deamination at a particular asparaginyl residue which is absent in homologous isoenzyme, Gdh1p. Deamination of Asn54 is observed in vitro when Gdh3p is incubated at alkaline pH. The specific deamination of Asn54, could account, in part, for the relative lower stability of the GDH3-encoded protein
Names used: NADP-glutamate dehydrogenase (two isoenzymes: Gdh3P and Gdh1p)

Lebbink, J.H.; Consalvi, V.; Chiaraluce, R.; Berndt, K.D.; Ladenstein, R. Structural and thermodynamic studies on a salt-bridge triad in the NADP-binding domain of glutamate dehydrogenase from Thermotoga maritima: cooperativity and electrostatic contribution to stability (2002), Biochemistry, 41, 15524-15535.
Organisms: Thermotoga maritima
Cofactors: NADP+
Variants: R190A/E231A/K193A (mutation has no effect on the overall conformation of the protein)
Crystal structure: cofactor binding domain of glutamate dehydrogenase, sitting-drop vapor diffusion method. X-ray structure of the domain of wild-type enzyme and mutant enzyme R190A/E231A/K193A is solved at 1.43 A

de Morais, M.A., Jr. The NADP+-dependent glutamate dehydrogenase of the yeast Kluyveromyces marxianus responds to nitrogen repression similarly to Saccharomyces cerevisiae (2003), Braz. J. Microbiol., 34, 334-338.
Organisms: Kluyveromyces marxianus, Kluyveromyces marxianus CBS6556
Protein: CBS6556 [Kluyveromyces marxianus, Kluyveromyces marxianus CBS6556]
Natural substrates and products: 2-oxoglutarate + NADPH + NH3 -> L-glutamate + NADP+ + H2O (the enzyme primary functions to assimilate ammonium when its extracellular concentration is in a narrow range. The enzyme may not be the main enzyme for ammonia assimilation in Kluyveromyces marxianus) [Kluyveromyces marxianus, Kluyveromyces marxianus CBS6556]
Cofactors: NADP+ [Kluyveromyces marxianus]
Names used: NADP+-Gdh [Kluyveromyces marxianus]

Camardella, L.; di Fraia, R.; Antignani, A.; Ciardiello, M.A.; di Prisco, G.; Coleman, J.K.; Buchon, L.; Guespin, J.; Russell, N.J. The antarctic Psychrobacter sp. TAD1 has two cold-active glutamate dehydrogenases with different cofactor specificities. Characterisation of the NAD+-dependent enzyme (2002), Comp. Biochem. Physiol. A, 131A, 559-567.
Organisms: Psychrobacter sp., Psychrobacter sp. TAD1
Substrates and products: 2-oxoglutarate + NADPH + NH3 <=> L-glutamate + NADP+ + H2O [Psychrobacter sp., Psychrobacter sp. TAD1]
Cofactors: NADP+ [Psychrobacter sp.]; NADPH [Psychrobacter sp.]
Molecular weight: 300000 Da (gel filtration) [Psychrobacter sp.]
Temperature optimum: 20 °C [Psychrobacter sp.]
Temperature range: 15-35 °C (15°C: about 55% of maximal activity, 35°C: about 25% of maximal activity) [Psychrobacter sp.]
Thermal stability: 30 °C (30 min, stable) [Psychrobacter sp.]; 40 °C (30 min, about 10% loss of activity) [Psychrobacter sp.]
Names used: NADP+-dependent GDH [Psychrobacter sp.]

Alba-Lois, L.; Segal, C.; Rodarte, B.; Valdes-Lopez, V.; DeLuna, A.; Cardenas, R. NADP-glutamate dehydrogenase activity is increased under hyperosmotic conditions in the halotolerant yeast Debaryomyces hansenii (2004), Curr. Microbiol., 48, 68-72.
Organisms: Debaryomyces hansenii, Debaryomyces hansenii Y7426
Natural substrates and products: enzyme synthesis is increased under hyperosmotic conditions in the halotolerant yeast [Debaryomyces hansenii, Debaryomyces hansenii Y7426]
Substrates and products: 2-oxoglutarate + NADPH + NH3 -> L-glutamate + NADP+ + H2O [Debaryomyces hansenii, Debaryomyces hansenii Y7426]
Cofactors: NADPH [Debaryomyces hansenii]
Inhibitors (-): KCl (500 mM, 80-90% inhibition, by high ionic strength) [Debaryomyces hansenii]; NaCl (50 mM, 50% inhibition. 100 mM, about 60% inhibition. 500 mM, about 90% inhibition by high ionic strength) [Debaryomyces hansenii]
KM: 0.021 mM for NADPH (pH 8.0, 25°C) [Debaryomyces hansenii]; 2.2 mM for 2-oxoglutarate (pH 8.0, 25°C) [Debaryomyces hansenii]; 16 mM for NH3 (pH 8.0, 25°C) [Debaryomyces hansenii]
Names used: NADP-GDH [Debaryomyces hansenii]; NADP-glutamate dehydrogenase [Debaryomyces hansenii]

Ingoldsby, L.M.; Geoghegan, K.F.; Hayden, B.M.; Engel, P.C. The discovery of four distinct glutamate dehydrogenase genes in a strain of Halobacterium salinarum (2005), Gene, 349, 237-244.
Organisms: Halobacterium salinarum
Cofactors: NADP+
Names used: NADP+-Gdh
Organism: NRC-1, enzyme is encoded by gdhA1

Kim, Y.J.; Yoshizawa, M.; Takenaka, S.; Murakami, S.; Aoki, K. Ammonia assimilation in Klebsiella pneumoniae F-5-2 that can utilize ammonium and nitrate ions simultaneously: purification and characterization of glutamate dehydrogenase and glutamine synthetase (2002), J. Biosci. Bioeng., 93, 584-588.
Organisms: Klebsiella pneumoniae, Klebsiella pneumoniae F-5-2
Natural substrates and products: 2-oxoglutarate + NADPH + NH3 <=> L-glutamate + NADP+ + H2O (ammonia-assimilating enzyme) [Klebsiella pneumoniae, Klebsiella pneumoniae F-5-2]
Substrates and products: 2-oxoadipate + NADPH + NH3 -> L-2-aminoadipate + NADP+ + H2O (6.3% of the activity with 2-oxoglutarate) [Klebsiella pneumoniae, Klebsiella pneumoniae F-5-2]; 2-oxobutyrate + NADPH + NH3 -> L-2-aminobutyrate + NADP+ + H2O (12% of the activity with 2-oxoglutarate) [Klebsiella pneumoniae, Klebsiella pneumoniae F-5-2]; 2-oxoglutarate + NADPH + NH3 <=> L-glutamate + NADP+ + H2O [Klebsiella pneumoniae, Klebsiella pneumoniae F-5-2]; 2-oxovalerate + NADPH + NH3 -> L-2-aminovalerate + NADP+ + H2O (15% of the activity with 2-oxoglutarate) [Klebsiella pneumoniae]; no activity with 2-oxoisovalerate and pyruvate [Klebsiella pneumoniae, Klebsiella pneumoniae F-5-2]
Cofactors: NADP+ [Klebsiella pneumoniae]; NADPH [Klebsiella pneumoniae]
Inhibitors (-): AgNO3 (1 mM, 30°C, complete loss of aminating activity) [Klebsiella pneumoniae]; AlCl3 (1 mM, 30°C, 23% loss of aminating activity) [Klebsiella pneumoniae]; BaCl2 (1 mM, 30°C, 15% loss of aminating activity) [Klebsiella pneumoniae]; CaCl2 (1 mM, 30°C, 11% loss of aminating activity) [Klebsiella pneumoniae]; CH2ICOOH (1 mM, 30°C, 15% loss of aminating activity) [Klebsiella pneumoniae]; FeSO3(NH4)2SO4 (1 mM, 30°C, 14% loss of aminating activity) [Klebsiella pneumoniae]; HgCl2 (1 mM, 30°C, 48% loss of aminating activity) [Klebsiella pneumoniae]
Specific activity: 190 µmol/min/mg [Klebsiella pneumoniae]
Subunits: hexamer (6 * 52000, SDS-PAGE) [Klebsiella pneumoniae]
Molecular weight: 52000 Da (6 * 52000, SDS-PAGE) [Klebsiella pneumoniae]; 300000 Da (gel filtration) [Klebsiella pneumoniae]
pH optimum: 8 (aminating activity) [Klebsiella pneumoniae]; 9-10 (deaminating activity) [Klebsiella pneumoniae]
pH stability: 5.5-11.5 (stable) [Klebsiella pneumoniae]
Thermal stability: 50 °C (pH 8.0, 10 min, maintains more than 90% activity) [Klebsiella pneumoniae]

Ha, J.S.; Kim, K.; Song, J.J.; Bae, J.W.; Lee, S.G.; Lee, S.C.; Poo, H.; Shin, C.S.; Sung, M.H. Thermostable glutamate dehydrogenase from a commensal thermophile,Symbiobacterium toebii; overproduction, characterization, and application (2003), J. Mol. Catal. B, 26, 231-240.
Organisms: Symbiobacterium toebii
Substrates and products: 2-oxoglutarate + NH3 + NADH <=> L-glutamate + H2O + NAD+; 2-oxoglutarate + NH3 + NADPH <=> L-glutamate + H2O + NADP+
Cofactors: NAD+ (the ratio of turnover-number to KM-value for NADP+ is 72679fold higher than the ratio for NAD+); NADH (the ratio of turnover-number to KM-value for NADPH is 6fold higher than the ratio for NADH); NADP+ (preferred coenzyme. The ratio of turnover-number to KM-value for NADP+ is 72679fold higher than the ratio for NAD+); NADPH (preferred coenzyme. The ratio of turnover-number to KM-value for NADPH is 6fold higher than the ratio for NADH)
KM: 0.088 mM for NADP+ (pH 9.0, 50°C); 0.28 mM for NADPH (pH 9.0, 50°C); 0.368 mM for NADH (pH 9.0, 50°C); 3.629 mM for NAD+ (pH 9.0, 50°C)
kcat: 1.5 s-1 for NAD+ (pH 9.0, 50°C); 2136 s-1 for NADP+ (pH 9.0, 50°C); 6144 s-1 for NADH (pH 9.0, 50°C); 28650 s-1 for NADPH (pH 9.0, 50°C)
Specific activity: 32.8 µmol/min/mg (pH 9.0, 50°C)
Subunits: hexamer (6 * 44000, SDS-PAGE)
Molecular weight: 44000 Da (6 * 44000, SDS-PAGE); 263000 Da (gel filtration)
pH optimum: 9
pH range: 8.5-10 (pH 8.5: about 60% of maximal activity, pH 10.0: about 40% of maximal activity)
Temperature optimum: 60 °C
Temperature range: 50-70 °C (50°C: about 65% of maximal activity, 70°C: about 85% of maximal activity)
Thermal stability: 37 °C (20 h, stable); 40-55 °C (30 min, stable); 80 °C (30 min, complete loss of activity)
Cloning: expression in Escherichia coli DH5alpha under the control of a highly constitutive expresion promoter in a pHCE system
Purification: recombinant enzyme

Pagliarulo, C.; Salvatore, P.; de Vitis, L.R.; Colicchio, R.; Monaco, C.; Tredici, M.; Tala, A.; Bardaro, M.; Lavitola, A.; Bruni, C.B.; Alifano, P. Regulation and differential expression of gdhA encoding NADP-specific glutamate dehydrogenase in Neisseria meningitidis clinical isolates (2004), Mol. Microbiol., 51, 1757-1772.
Organisms: Neisseria meningitidis
Natural substrates and products: the enzyme is encoded by gdhA. In strains expressing high levels of gdhA mRNA, two promoters, gdhA P1 and gdhA P2, initiate transcription of gdhA. In strains expressing low mRNA levels, gdhA P2 is not active because of weak expression of GdhR, an associated regulatory gene. 2-Oxoglutarate inhibits binding of GdhR to gdhA P2
Cofactors: NADP+
Names used: NADP-GDH; NADP-specific L-glutamate dehydrogenase

Lawit, S.J.; Miller, P.W.; Dunn, W.I.; Mirabile, J.S.; Schmidt, R.R. Heterologous expression of cDNAs encoding Chlorella sorokiniana NADP-specific glutamate dehydrogenase wild-type and mutant subunits in Escherichia coli cells and comparison of kinetic and thermal stability properties of their homohexamers (2003), Plant Mol. Biol., 52, 605-616.
Organisms: Chlorella sorokiniana
Substrates and products: 2-oxoglutarate + NH4+ + NADPH -> L-glutamate + NADP+; L-glutamate + NADP+ + H2O <=> 2-oxoglutarate + NADPH + NH3
Cofactors: NADP+; NADPH
KM: 0.015 mM for NADP+ (pH 7.0, 38.5°C, DELTA40N-homohexamer); 0.027 mM for NADP+ (pH 7.0, 38.5°C, alpha-homohexamer); 0.028 mM for NADP+ (pH 7.0, 38.5°C, beta-homohexamer); 0.125 mM for NADPH (pH 7.0, 38.5°C, DELTA40N-homohexamer); 0.14 mM for NADPH (pH 7.0, 38.5°C, alpha-homohexamer); 0.26 mM for NADPH (pH 7.0, 38.5°C, beta-homohexamer); 3.2 mM for 2-oxoglutarate (pH 7.0, 38.5°C, DELTA40N-homohexamer); 5 mM for 2-oxoglutarate (pH 7.0, 38.5°C, alpha-homohexamer); 6.6 mM for NH4+ (pH 7.0, 38.5°C, alpha-homohexamer); 6.8 mM for 2-oxoglutarate (pH 7.0, 38.5°C, beta-homohexamer); 10.8 mM for NH4+ (pH 7.0, 38.5°C, DELTA40N-homohexamer); 21 mM for L-glutamate (pH 7.0, 38.5°C, beta-homohexamer); 25 mM for L-glutamate (pH 7.0, 38.5°C, DELTA40N-homohexamer); 34 mM for L-glutamate (pH 7.0, 38.5°C, alpha-homohexamer); 80 mM for NH4+ (pH 7.0, 38.5°C, beta-homohexamer)
Temperature optimum: 60 °C (alpha-hexamer and beta-hexamer); 65 °C (DELTA40N-homohexamer)
Temperature range: 50-70 °C (50°C: alpha-homohexamer shows about 65% of maximal activity, beta-homohexamer shows about shows about 70% of maximal activity, DELTA40N-homohexamer shows about 55% of maximal activity. 70°C: alpha-homohexamer shows about 90% of maximal activity, beta-homohexamer shows about 60% of maximal activity, DELTA40N-homohexamer shows about 80% of maximal activity)
Thermal stability: 50 °C (stable at)
Cloning: full-length cDNA encoding alpha-subunit, beta-subunit and a truncated subunit missing 40 amino acids at their N-terminus, DELTA40N, expression in Escherichia coli
Purification: of the alpha-subunit, beta-subunit and a truncated subunit missing 40 amino acids at their N-terminus expressed in Escherichia coli
Names used: NADP-specific glutamate dehydrogenase

Kisaka, H.; Kida, T. Transgenic tomato plant carrying a gene for NADP-dependent glutamate dehydrogenase (gdhA) from Aspergillus nidulans (2003), Plant Sci., 164, 35-42.
Organisms: Aspergillus nidulans
Substrates and products: L-2-oxoglutarate + NADPH + NH3 -> glutamate + NADP+ + H2O
Cofactors: NADPH
Cloning: overexpression of the gdhA gene, which encodes NADP-GDH, can modulate nitrogen metabolism in Lycopersicon esculentum, with resultsnt increase in levels od some free amino acids, in particular glutamate, in tomato fruits
Names used: NADP-dependent glutamate dehydrogenase; NADP-GDH

Tanous, C.; Chambellon, E.; Le Bars, D.; Delespaul, G.; Yvon, M. Glutamate dehydrogenase activity can be transmitted naturally to Lactococcus lactis strains to stimulate amino acid conversion to aroma compounds (2006), Appl. Environ. Microbiol., 72, 1402-1409.
Organisms: Lactococcus lactis, Lactococcus lactis NCDO1867
Substrates and products: 2-oxoglutarate + NADPH + NH3 -> L-glutamate + NADP+ + H2O [Lactococcus lactis, Lactococcus lactis NCDO1867]
Cofactors: NADPH [Lactococcus lactis]
Activators (+): exhibits 2.5-fold-higher GDH activity than cells are grown in milk, instead of glucose [Lactococcus lactis]
Variants: gdh mutant TIL487, loss of ability to degrade amino acids [Lactococcus lactis]
Cloning: overexpression with the NICE system in Lactococcus lactis TIL46 induced with increasing concentrations of nisin, pGdh442 transferred by electroporation (TIL504) or by conjugation (TIL507) in Lactococcus lactis MG1363 or in its derivative TIL193 strain containing pGhost8, appears to be stable after several subcultures of the strains without selection pressure, in the presence of plasmid pLP712, pGdh442 is unstable [Lactococcus lactis]
Application: food industry (is responsible for the capacity of Lactococcus lactis strains to catabolize amino acids to aroma compounds, pGdh442 can be naturally transmitted to other Lactococcus lactis strains by using cadmium or zinc resistance as a selectable marker, new prospects to intensify and diversify the production of aroma compounds in cheese) [Lactococcus lactis]
Names used: GDH [Lactococcus lactis]; glutamate dehydrogenase [Lactococcus lactis]

Jaspard, E. A computational analysis of the three isoforms of glutamate dehydrogenase reveals structural features of the isoform EC 1.4.1.4 supporting a key role in ammonium assimilation by plants (2006), Biol. Direct, 1, 38.
Organisms: Chlorella sorokiniana
Protein: P28998
Substrates and products: 2-oxoglutarate + NADPH + NH3 -> L-glutamate + NADP+ + H2O
Cofactors: NADPH
Application: lack of a structure called antenna, NAD(P)-binding motif GAGNVA, and a second putative coenzyme-binding motif GVLTGKG together with the four residues Lys, Ser, Arg and Thr involved in the binding of the reduced form of NADP, key role of GDH4 in ammonium assimilation
Names used: GDH4

Rosario, C.J.; Bender, R.A. Importance of tetramer formation by the nitrogen assimilation control protein for strong repression of glutamate dehydrogenase formation in Klebsiella pneumoniae (2005), J. Bacteriol., 187, 8291-8299.
Organisms: Klebsiella pneumoniae, Klebsiella pneumoniae MK53
Inhibitors (-): nitrogen assimilation control protein (represses the transcription of the gene gdhA) [Klebsiella pneumoniae]
Application: in order for the wild-type nitrogen assimilation control protein to exert strong repression of gdhA, it must form a tetramer that bridges the two sites at gdhA, similar to other DNA looping models, the negative control mutants of nitrogen assimilation control protein fail to tetramerize and cannot form this loop, thus fail to exert the strong repression at gdhA [Klebsiella pneumoniae]
Names used: GdhA [Klebsiella pneumoniae]; glutamate dehydrogenase [Klebsiella pneumoniae]

Werner, C.; Stubbs, M.T.; Krauth-Siegel, R.L.; Klebe, G. The crystal structure of Plasmodium falciparum glutamate dehydrogenase, a putative target for novel antimalarial drugs (2005), J. Mol. Biol., 349, 597-607.
Organisms: Plasmodium falciparum
Substrates and products: L-glutamate + NAD(P)+ + H2O <=> 2-oxoglutarate + NAD(P)H + NH3
Cofactors: NADP+; NADPH
Variants: deletion mutant lacking the first 19 amino acid residues, shows unchanged activity and forms hexamers, thus the unique extension does not appear to be essential for catalysis and subunit assembly, and presumably fulfils some other yet unknown function
Subunits: hexamer (crystallography)
Crystal structure: plate-like crystals of monoclinic space group C2 grown by vapour-diffusion using the sitting-drop method, X-ray crystallography to a resolution of 2.7 A
Cloning: mutant GDH transformed into competent Escherichia coli PA340 cells, which are glutamate synthase and dehydrogenase-deficient
Purification: by gel filtration
Application: medicine (in the parasite protein, several salt-bridges mediate contacts between the subunits, possesses a unique N-terminal extension that does not occur in any other GDH sequence so far studied, design of peptidomimetics capable of disrupting the oligomeric organisation of the parasite enzyme)
Names used: GDH; NADP-dependent glutamate dehydrogenase

Noor, S.; Punekar, N.S. Allosteric NADP-glutamate dehydrogenase from aspergilli: purification, characterization and implications for metabolic regulation at the carbon-nitrogen interface (2005), Microbiology, 151, 1409-1419.
Organisms: Aspergillus awamori, Aspergillus awamori NCIM 1225, Aspergillus nidulans, Aspergillus nidulans NCIM 1211, Aspergillus niger, Aspergillus niger NCIM 565, Aspergillus oryzae, Aspergillus oryzae NCIM 553, Aspergillus terreus, Aspergillus terreus NCIM 656, Saccharomyces cerevisiae
Protein: strain Y05499, strain Y10345 and strain Y11672 [Saccharomyces cerevisiae]
Substrates and products: 2-oxoglutarate + NADPH + NH3 <=> L-glutamate + NADP+ + H2O [Aspergillus nidulans, Aspergillus niger, Aspergillus oryzae, Aspergillus terreus, Aspergillus awamori, Aspergillus oryzae NCIM 553, Aspergillus nidulans NCIM 1211, Aspergillus niger NCIM 565, Aspergillus awamori NCIM 1225, Aspergillus terreus NCIM 656]; 2-oxoglutarate + NH4+ + NADPH -> L-glutamate + NADP+ [Aspergillus niger, Aspergillus niger NCIM 565]; no reaction with D-glutamate, L-glutamine or DL-2-hydroxyglutarate as possible substrates in place of L-glutamate, methylamine is unable to replace ammonium in the biosynthetic reaction [Aspergillus niger, Aspergillus niger NCIM 565]
Cofactors: NADP+ [Aspergillus nidulans, Aspergillus oryzae, Aspergillus terreus, Aspergillus awamori]; NADP+ (stimulates the enzyme at lower 2-oxoglutarate levels) [Aspergillus niger]; NADPH [Aspergillus nidulans, Aspergillus niger, Aspergillus oryzae, Aspergillus terreus, Aspergillus awamori]
Activators (+): 3,5-pyrazoledicarboxylate (activates at lower 2-oxoglutarate concentration) [Aspergillus niger]; 3,5-pyridinedicarboxylate (activates at lower 2-oxoglutarate concentration) [Aspergillus niger]; DL-2-hydroxyglutarate (activates at lower 2-oxoglutarate concentration) [Aspergillus niger]; Glutarate (activates at lower 2-oxoglutarate concentration) [Aspergillus niger]; Itaconate (activates even in the presence of 10 mM 2-oxoglutarate) [Aspergillus niger]; oxalylglycine (activates at lower 2-oxoglutarate concentration) [Aspergillus niger]
Inhibitors (-): 2,4-pyridinedicarboxylate [Aspergillus niger]; 2-Methyleneglutarate [Aspergillus niger]; 2-oxoglutarate (shows allosteric properties and a sigmoid response (nH=2.5) towards 2-oxoglutarate saturation) [Aspergillus niger]; isophthalate [Aspergillus niger]; not inhibited by D-glutamate, L-glutamine or DL-2-hydroxyglutarate [Aspergillus niger]; NADP+ (inhibits at higher 2-oxoglutarate levels) [Aspergillus niger]; NH4+ [Aspergillus niger]
Ki: 0.4 mM for NH4+ [Aspergillus niger]; 6.9 mM for isophthalate [Aspergillus niger]; 9.2 mM for 2-Methyleneglutarate [Aspergillus niger]; 202 mM for 2,4-pyridinedicarboxylate [Aspergillus niger]
KM: 0.017 mM for NADP+ [Aspergillus niger]; 1.05 mM for NH4+ [Aspergillus niger]; 4.78 mM for 2-oxoglutarate [Aspergillus niger]; 34.7 mM for L-glutamate [Aspergillus niger]
Specific activity: 0.37 µmol/min/mg (crude extract) [Aspergillus nidulans]; 2.17 µmol/min/mg (crude extract) [Aspergillus niger]; 7 µmol/min/mg (purified enzyme) [Aspergillus nidulans]; 59.4 µmol/min/mg (purified enzyme) [Aspergillus niger]
Source tissue: mycelium [Aspergillus nidulans, Aspergillus niger, Aspergillus oryzae, Aspergillus terreus]
Subunits: hexamer (x * 50000, SDS-PAGE) [Aspergillus niger]
Molecular weight: 50000 Da (x * 50000, SDS-PAGE) [Aspergillus niger]; 350000 Da (gel filtration) [Aspergillus niger]
pH optimum: 8.5 (reductive amination reaction) [Aspergillus niger]; 9.75 (oxidative deamination reaction) [Aspergillus niger]
Storage: 4°C, 1 week [Aspergillus niger]
Purification: by Cibacron red LS-B dye-affinity purification with a step KCl gradient elution, 17fold purified [Aspergillus nidulans]; by Cibacron red LS-B dye-affinity purification with a step KCl gradient elution, more than 7fold purified to homogeneity [Aspergillus niger]
Names used: NADP-GDH [Saccharomyces cerevisiae, Aspergillus nidulans, Aspergillus niger, Aspergillus oryzae, Aspergillus terreus, Aspergillus awamori]; NADP-glutamate dehydrogenase [Saccharomyces cerevisiae, Aspergillus nidulans, Aspergillus niger, Aspergillus oryzae, Aspergillus terreus, Aspergillus awamori]

Morel, M.; Buee, M.; Chalot, M.; Brun, A. NADP-dependent glutamate dehydrogenase: a dispensable function in ectomycorrhizal fungi (2006), New Phytol., 169, 179-190.
Organisms: Cenococcum geophilum, Cenococcum geophilum H5-3, Hebeloma bulbiferum, Laccaria amethystina, no activity in Amanita citrina, no activity in Amanita muscaria, no activity in Amanita muscaria MAN, no activity in Boletus edulis, no activity in Boletus edulis Hub 0, no activity in Lactarius quietus, no activity in Lactarius subdulcis, no activity in Lactarius subdulcis BRI 2, no activity in Paxillus involutus, no activity in Pisolithus tinctorius, no activity in Pisolithus tinctorius 441, no activity in Rhizopogon luteolus, no activity in Rhizopogon luteolus SERRE, no activity in Scleroderma citrinum, no activity in Scleroderma citrinum Foug A, no activity in Suillus bovinus, no activity in Suillus bovinus LED 1, no activity in Thelephora terrestris, no activity in Thelephora terrestris CHA, no activity in Tricholoma populinum, no activity in Tricholoma populinum BLAE, no activity in Xerocomus chrysenteron, Hebeloma cylindrosporum, Laccaria bicolor, Laccaria bicolor S238N, Tuber borchii
Protein: Q96UJ9 (monokaryotic strain h1) [Hebeloma cylindrosporum]; GDHA (P54388) [Laccaria bicolor, Laccaria bicolor S238N]; GDH (Q9HFR6) (strain ATCC 95640) [Tuber borchii]
Substrates and products: 2-oxoglutarate + NAD(P)H + NH3 -> L-glutamate + NAD(P)+ + H2O [Cenococcum geophilum, Laccaria amethystina, Hebeloma bulbiferum, Hebeloma cylindrosporum, Tuber borchii, Laccaria bicolor, Laccaria bicolor S238N, Cenococcum geophilum H5-3]
Cofactors: NAD(P)H [Cenococcum geophilum, Laccaria amethystina, Hebeloma bulbiferum, Hebeloma cylindrosporum, Tuber borchii, Laccaria bicolor]
Specific activity: exhibits highest NADP-GDH specific activity among fungi under survey [Tuber borchii]
Source tissue: mycelium [Cenococcum geophilum, Hebeloma cylindrosporum, Tuber borchii, Laccaria bicolor]; sporocarp [Laccaria amethystina, Hebeloma bulbiferum, Laccaria bicolor]
Application: minor role in ammonium assimilation in ectomycorrhizal fungi [Laccaria amethystina, Hebeloma bulbiferum, Hebeloma cylindrosporum, Tuber borchii]; minor role in ammonium assimilation in ectomycorrhizal fungi, NADPH-GDH activity detected in ectomycorrhizas formed with Pseudotsuga menziesii [Cenococcum geophilum, Laccaria bicolor]
Names used: GDH [Cenococcum geophilum, Laccaria amethystina, Hebeloma bulbiferum, Hebeloma cylindrosporum, Tuber borchii, Laccaria bicolor]; NADP-dependent glutamate dehydrogenase [Cenococcum geophilum, Laccaria amethystina, Hebeloma bulbiferum, Hebeloma cylindrosporum, Tuber borchii, Laccaria bicolor]; NADP-GDH [Cenococcum geophilum, Laccaria amethystina, Hebeloma bulbiferum, Hebeloma cylindrosporum, Tuber borchii, Laccaria bicolor]; NADP-linked glutamate dehydrogenase [Cenococcum geophilum, Laccaria amethystina, Hebeloma bulbiferum, Hebeloma cylindrosporum, Tuber borchii, Laccaria bicolor]

Benachenhou-Lahfa, N.; Labedan, B.; Forterre, P. PCR-mediated cloning and sequencing of the gene encoding glutamate dehydrogenase from the archaeon Sulfolobus shibatae: identification of putative amino-acid signatures for extremophilic adaptation. (1994), Gene, 140, 17-24.
Organisms: Saccharolobus shibatae
Protein: gdhA (P39475)

Sharkey, M.A.; Engel, P.C. Apparent negative co-operativity and substrate inhibition in overexpressed glutamate dehydrogenase from Escherichia coli (2008), FEMS Microbiol. Lett., 281, 132-139.
Organisms: Escherichia coli
Substrates and products: L-glutamate + H2O + NADP+ -> 2-oxoglutarate + NH3 + NADPH
Cofactors: NADP+
Inhibitors (-): 2-oxoglutarate and NH3 show substrate inhibition
KM: 0.68 mM for 2-oxoglutarate (in the presence of 100 mM NH4Cl, at 25°C and pH 8); 1.1 mM for 2-oxoglutarate (in the presence of 200 mM NH4Cl, at 25°C and pH 8); 1.89 mM for NH3 (in the presence of 20 mM 2-oxoglutarate, at 25°C and pH 8); 2.3 mM for L-glutamate (at 25°C and pH 8); 2.47 mM for NH3 (in the presence of 5 mM 2-oxoglutarate, at 25°C and pH 8); 2.5-3 mM for NH3 (in the presence of 2.5 mM 2-oxoglutarate, at 25°C and pH 8); 2.5-3 mM for 2-oxoglutarate (in the presence of 400 mM NH4Cl, at 25°C and pH 8); 18.4 mM for NADP+ (at 25°C and pH 8); 59.7 mM for NADPH (at 25°C and pH 8)
Specific activity: 4.9 µmol/min/mg (unpurified supernatant, at 25°C in 0.1 M potassium phosphate containing 100 mM L-glutamate and 0.5 mM NADP+ at pH 8); 36.5 µmol/min/mg (after 7.4fold purification, at 25°C in 0.1 M potassium phosphate containing 100 mM L-glutamate and 0.5 mM NADP+ at pH 8)
pH optimum: 8 (for reductive amination); 9 (for oxidative deamination)
Storage: 0°C, at the low stock enzyme dilutions necessary for kinetic assays GDH loses activity over the duration of an experiment, at 0.01 and 0.02 mg/ml GDH retains 90-95% activity over 24 h in glass tubes, whereas this declines with decreasing storage concentration (to 87%, 71%, and 47% at concentrations of GDH of 5, 2 and 0.5 mg/ml, respectively)
Cloning: expressed in Escherichia coli strain TG1
Purification: ammonium sulfate fractionation, Procion Red HE-3B Sepharose CL-6B column chromatography and Q-Sepharose column chromatography
Names used: NADP+-dependent GDH

Tanous, C.; Chambellon, E.; Yvon, M. Sequence analysis of the mobilizable lactococcal plasmid pGdh442 encoding glutamate dehydrogenase activity (2007), Microbiology, 153, 1664-1675.
Organisms: Lactococcus lactis, Lactococcus lactis NCDO1867
Substrates and products: L-glutamate + H2O + NADP+ -> 2-oxoglutarate + NH3 + NADPH [Lactococcus lactis, Lactococcus lactis NCDO1867]
Cofactors: NADP+ [Lactococcus lactis]